indapamide, perindopril drug combination
Rattus norvegicus, Comparative Toxicogenomics Database, MeSH C494243

Indapamide, perindopril drug combination results in increased expression of protein:
- Nos3, Vegfa (PMID 18309090)

Effects on cell and tissue processes:
- indapamide, perindopril drug combination results in increased cell differentiation, in Leukocytes, Mononuclear (PMID 18309090)
- indapamide, perindopril drug combination results in decreased regulation of blood pressure, in Cardiovascular System (PMID 18309090)
